1-propanol + 2 Fe(III)-[cytochrome c] = propanal + 2 Fe(II)-[cytochrome c] + 2 H(+)
Rhea reaction RHEA:62204

Left side:
- 1-propanol [propan-1-ol]: CHEBI:28831; formula C3H8O, charge 0; SMILES CCCO
- 2 x Fe(III)-[cytochrome c]: GENERIC:14399; reactive part Fe(3+) (CHEBI:29034)
Right side:
- propanal: CHEBI:17153; formula C3H6O, charge 0; SMILES CCC=O
- 2 x Fe(II)-[cytochrome c]: GENERIC:10350; reactive part Fe(2+) (CHEBI:29033)
- 2 x H(+) [hydron]: CHEBI:15378; formula H, charge 1; SMILES [H+]
Reaction SMILES (left to right): CCCO.[Fe+3].[Fe+3]>>[H]C(=O)CC.[Fe+2].[Fe+2].[H+].[H+]
Status: approved, chemically balanced.
Gene Ontology function: GO:0052934 alcohol dehydrogenase (cytochrome c) activity
Specific form of: a primary alcohol + 2 Fe(III)-[cytochrome c] = an aldehyde + 2 Fe(II)-[cytochrome c] + 2 H(+) (RHEA:51020)

Enzymes curated in Swiss-Prot (2 proteins, 2 organisms):
- Pseudomonas aeruginosa (strain ATCC 15692 / DSM 22644 / CIP 104116 / JCM 14847 / LMG 12228 / 1C / PRS 101 / PAO1): exaA, Quinoprotein ethanol dehydrogenase (Q9Z4J7; curator inference; PMID:19224199)
- Pseudomonas putida (Arthrobacter siderocapsulatus): qedA, Quinoprotein ethanol dehydrogenase (A8R3S4; curator inference; PMID:7730276)

Literature: PMID:3144289, PMID:19224199
